Pentose and glucuronate interconversions in an organism that the file does not name
Subsystem of OptFlux repository model iAL1006, a genome-scale metabolic model of an organism that the file does not name. It holds 16 reactions and 23 genes.

reaction | equation | compartment | EC | gene rule | PMID
r0174: UDP-glucuronosyltransferase | UDP-D-glucuronate_C15H22N2O18P2 => beta-D-glucosiduronic acids_C6H9O7R + UDP_C9H14N2O12P2 | cytosol | 2.4.1.17 | Pc20g06700 | -
r0161: beta-glucuronidase | beta-D-glucosiduronic acids_C6H9O7R => D-glucuronate_C6H9O7 | cytosol | 3.2.1.31 | Pc16g06900 | -
r0172: ATP:L-ribulose 5-phosphotransferase | ATP_C10H16N5O13P3 + L-ribulose_C5H10O5 => L-ribulose 5-phosphate_C5H11O8P + ADP_C10H15N5O10P2 | cytosol | 2.7.1.16 | Pc13g05740 or Pc16g10220 | -
r0173: L-ribulose-5-phosphate 4-epimerase | D-xylulose 5-phosphate_C5H11O8P <=> L-ribulose 5-phosphate_C5H11O8P | cytosol | 5.1.3.4 | Pc12g15730 or Pc16g11350 | -
r0164: xylitol:NAD+ 2-oxidoreductase (D-xylulose-forming) | NADH_C21H29N7O14P2 + D-xylulose_C5H10O5 <=> xylitol_C5H12O5 + NAD(+)_C21H27N7O14P2 | cytosol | 1.1.1.9 | Pc21g11540 or Pc21g19650 | -
r0166: L-arabinitol:NAD+ 4-oxidoreductase (L-xylulose-forming) | L-arabinitol_C5H12O5 + NAD(+)_C21H27N7O14P2 <=> NADH_C21H29N7O14P2 + L-xylulose_C5H10O5 | cytosol | 1.1.1.12 | Pc14g00190 or Pc21g23190 | -
r0163: xylitol:NADP+ 4-oxidoreductase (L-xylulose-forming) | L-xylulose_C5H10O5 + NADPH_C21H30N7O17P3 <=> xylitol_C5H12O5 + NADP(+)_C21H28N7O17P3 | cytosol | 1.1.1.10 | (Pc12g00830 or Pc16g10970) or Pc22g01350 | -
r0165: xylitol:NADP+ oxidoreductase | NADPH_C21H30N7O17P3 + D-xylose_C5H10O5 <=> xylitol_C5H12O5 + NADP(+)_C21H28N7O17P3 | cytosol | 1.1.1.21 | (((Pc16g09600 or Pc12g04240) or Pc16g06340) or Pc21g01220) or Pc21g22660 | -
r0160: D-arabitol dehydrogenase | NADP(+)_C21H28N7O17P3 + D-arabinitol_C5H12O5 => D-xylulose_C5H10O5 + NADPH_C21H30N7O17P3 | cytosol | 1.1.1.11 | Pc21g23190 | -
r0167: aldehyde reductase | D-arabinose_C5H10O5 + NADPH_C21H30N7O17P3 => NADP(+)_C21H28N7O17P3 + D-arabinitol_C5H12O5 | cytosol | 1.1.1.21 | (((Pc16g09600 or Pc12g04240) or Pc16g06340) or Pc21g01220) or Pc21g22660 | -
r0159: D-arabinitol:NAD 4-oxidoreductase | D-arabinitol_C5H12O5 + NAD(+)_C21H27N7O14P2 => NADH_C21H29N7O14P2 + D-xylulose_C5H10O5 | cytosol | 1.1.1.11 | Pc21g23190 | -
r0162: 2-deoxy-D-gluconate:NAD+ 3-oxidoreductase | 2-deoxy-D-gluconic acid_C6H12O6 + NAD(+)_C21H27N7O14P2 <=> NADH_C21H29N7O14P2 + 3-dehydro-2-deoxy-D-gluconate_C6H10O6 | cytosol | 1.1.1.125 | Pc16g12940 | -
r0171: ATP:D-xylulose 5-phosphotransferase | D-xylulose_C5H10O5 + ATP_C10H16N5O13P3 => D-xylulose 5-phosphate_C5H11O8P + ADP_C10H15N5O10P2 | cytosol | 2.7.1.17 | Pc12g05750 | -
r0170: D-arabinose:NADP+ 1-oxidoreductase | D-arabinose_C5H10O5 + NADP(+)_C21H28N7O17P3 => D-arabinono-1,4-lactone_C5H8O5 + NADPH_C21H30N7O17P3 | cytosol | 1.1.1.117 | (Pc12g04240 or Pc22g04850) or Pc22g20340 | -
r0168: L-arabitol:NADP+ 1-oxidoreductase | L-arabinose_C5H10O5 + NADPH_C21H30N7O17P3 => L-arabinitol_C5H12O5 + NADP(+)_C21H28N7O17P3 | cytosol | 1.1.1.21 | (((Pc16g09600 or Pc12g04240) or Pc16g06340) or Pc21g01220) or Pc21g22660 | -
r0169: D-arabinose:NAD+ 1-oxidoreductase | D-arabinose_C5H10O5 + NAD(+)_C21H27N7O14P2 => NADH_C21H29N7O14P2 + D-arabinono-1,4-lactone_C5H8O5 | cytosol | 1.1.1.116 | Pc16g05650 or Pc12g04240 | -